Caption: Fatty acid oxidation sustains HSCs. FAO, a key catabolic pathway for energy production, fuels the TCA cycle rather than glycolysis. Long-chain fatty acids are first activated in the cytosol in fatty acyl-CoA, and then transported by the carnitine shuttle system, which is composed by CPT1, CACT, and CPT2, into the mitochondria. Here, β-oxidation through multi-step reactions generates acetyl-CoA, which fuels the TCA cycle. Mitochondrial FAO is critical for HSC maintenance: PML regulates the PPARδ, through the transcription factor PGC1α. PPARδ is a regulator of FAO, and its deletion results in loss of HSC reconstitution potential. Template created with BioRender.com. CACT = carnitine-acylcarnitine translocase; CPT1 = carnitine palmitoyltransferase 1; CPT2 = carnitine palmitoyltransferase 2; FAO = fatty acid oxidation; HSC = hematopoietic stem cell; PGC1α = PPARg coactivator-1α; PML = promyelocytic leukemia; PPARδ = peroxisome-proliferator activated receptor delta; TCA = tricarboxylic acid.
Paper: Metabolic Regulation of Hematopoietic Stem Cells. Claudia Morganti, et al. Hemasphere. 2022 Jul;6(7):e740. PMC9242402, F6
Pathway figure: Metabolic Regulation of Hematopoietic Stem Cells
